PDIK1L: pathway-derived functional interactions
Reactome functional interaction network. Organism: Homo sapiens.

- PDIK1L is acted on by [expression control] RAD21.